MNXR185504: reaction in the MetaNetX namespace

Reaction: NADH + TRANS-D2-ENOYL-COA = Saturated-Fatty-Acyl-CoA + NAD(+)
Not balanced or not checked.

The same reaction in each source database:
- ModelSEED rxn44049: NAD + Saturated-Fatty-Acyl-CoA = NADH + H+ + TRANS-D2-ENOYL-COA
